Reaction catalysed:
- carnosine + S-adenosyl-L-methionine = anserine + S-adenosyl-L-homocysteine + H(+)
Rhea reactions: carnosine + S-adenosyl-L-methionine = anserine + S-adenosyl-L-homocysteine + H(+) (RHEA:14205)

Swiss-Prot proteins (9 in 8 organisms):
- Dictyostelium discoideum (Social amoeba): DDB_G0282239 (Q54ST2)
- Drosophila melanogaster (Fruit fly): unmet (Q9I7X6)
- Gallus gallus (Chicken): CARNMT1 (F1N9S8), U3NEE3
- Homo sapiens (Human): CARNMT1 (Q8N4J0)
- Mus musculus (Mouse): Carnmt1 (Q80UY1)
- Rattus norvegicus (Rat): Carnmt1 (Q5BJZ6)
- Saccharomyces cerevisiae (strain ATCC 204508 / S288c) (Baker's yeast): YNL092W (P53934)
- Schizosaccharomyces pombe (strain 972 / ATCC 24843) (Fission yeast): SPBC1778.07 (Q9Y7J3)

This is EC 2.1.1.22, carnosine N-methyltransferase.
Class: Transferases (EC 2.-.-.-) > Transferring one-carbon groups (EC 2.1.-.-) > Methyltransferases (EC 2.1.1.-)
